Koduru2022 - Lactobacillus fermentum ATCC 14931 (BioModels MODEL2210190004): Pyruvate metabolism
Organism: Limosilactobacillus fermentum ATCC 14931
15 reactions and 19 genes.

1. alcohol dehydrogenase (ethanol: NAD), EC 1.1.1.1
   Ethanol + NAD+ <=> Acetaldehyde + H+ + NADH  (cytoplasm)
   Genes: COBRAProtein46 or COBRAProtein34 or COBRAProtein89 or COBRAProtein43

2. acetaldehyde dehydrogenase (acetylating), EC 1.2.1.10
   Acetaldehyde + CoA + NAD+ <=> Acetyl-CoA + H+ + NADH  (cytoplasm)
   Genes: COBRAProtein46

3. pyruvate dehydrogenase (dihydrolipoamide) reversible, EC 2.3.1.12
   S-Acetyldihydrolipoamide + CoA <=> Acetyl-CoA + Dihydrolipoamide  (cytoplasm)
   Genes: COBRAProtein55

4. phosphotransacetylase, EC 2.3.1.8
   Acetyl-CoA + Phosphate <=> Acetyl phosphate + CoA  (cytoplasm)
   Genes: COBRAProtein445

5. acylphosphatase, EC 3.6.1.7
   Acetyl phosphate + H2O => Acetate + H+ + Phosphate  (cytoplasm)
   Genes: COBRAProtein62

6. Pyruvate dehydrogenase (dihydrolipoamide dehydrogenase) reversible, EC 1.8.1.4
   Dihydrolipoamide + NAD+ <=> H+ + Lipoamide + NADH  (cytoplasm)
   Genes: COBRAProtein56

7. pyruvate dehydrogenase (acetyl-transferring), EC 1.2.4.1
   H+ + Lipoamide + Pyruvate => S-Acetyldihydrolipoamide + CO2  (cytoplasm)
   Genes: COBRAProtein54 and COBRAProtein53

8. aldehyde dehydrogenase (acetaldehyde, NAD), EC 1.2.1.3
   Acetaldehyde + H2O + NAD+ => Acetate + 2 H+ + NADH  (cytoplasm)
   Genes: COBRAProtein466

9. L-lactate dehydrogenase, EC 1.1.1.27
   L-Lactate + NAD+ <=> H+ + NADH + Pyruvate  (cytoplasm)
   Genes: COBRAProtein319 or COBRAProtein320

10. D-lactate dehydrogenase, EC 1.1.1.28
   D-Lactate + NAD+ <=> H+ + NADH + Pyruvate  (cytoplasm)
   Genes: COBRAProtein316 or COBRAProtein317 or COBRAProtein318

11. phosphoenolpyruvate synthase, EC 2.7.9.2
   ATP + H2O + Pyruvate => AMP + 2 H+ + Phosphoenolpyruvate + Phosphate  (cytoplasm)
   Genes: COBRAProtein424

12. oxaloacetate decarboxylase, EC 4.1.1.3
   H+ + Oxaloacetate => CO2 + Pyruvate  (cytoplasm)
   Genes: COBRAProtein323

13. lactoylglutathione lyase, EC 4.4.1.5
   Reduced glutathione + Methylglyoxal => (R)-S-Lactoylglutathione  (cytoplasm)
   Genes: COBRAProtein510

14. D-lactate dehydratase, EC 4.2.1.130
   H2O + Methylglyoxal => D-Lactate  (cytoplasm)
   Genes: COBRAProtein510

15. malic enzyme (NADP), EC 1.1.1.40
   L-Malate + NADP+ => CO2 + NADPH + Pyruvate  (cytoplasm)
   Genes: COBRAProtein323